Putative deoxyribose-phosphate aldolase (gene DERA, UniProt Q9Y315, HMDBP00945, locus 12p12.3); also called DERA, Deoxyriboaldolase, Phosphodeoxyriboaldolase, 2-deoxy-D-ribose 5-phosphate aldolase

Organism: Homo sapiens
Type: enzyme
EC: 4.1.2.4
General function: Involved in catalytic activity
Specific function: Catalyzes a reversible aldol reaction between acetaldehyde and D-glyceraldehyde 3-phosphate to generate 2-deoxy-D-ribose 5-phosphate (By similarity).
Domains: DeoC (PF01791)

Reactions
reaction R01066 (experimental data)

Associated metabolites
Glyceraldehyde 3-phosphate; Deoxyribose 5-phosphate; Acetaldehyde; Deoxyribose 5-monophosphate; 2-Deoxy-D-ribose

Pathways
2-deoxy-D-ribose 1-phosphate degradation; Glucose-6-phosphate dehydrogenase deficiency (SMP00518); pentose phosphate pathway; Pentose phosphate pathway (map00030); Ribose-5-phosphate isomerase deficiency (SMP00519); Transaldolase deficiency (SMP00520)

Gene Ontology
Biological process: deoxyribonucleotide catabolic process; deoxyribonucleoside catabolic process; deoxyribose phosphate catabolic process
Cellular component: cytoplasm
Component: cell part; cytoplasm; intracellular part
Function: catalytic activity; deoxyribose-phosphate aldolase activity; aldehyde-lyase activity; lyase activity; carbon-carbon lyase activity
Molecular function: deoxyribose-phosphate aldolase activity
Process: metabolic process; nitrogen compound metabolic process; cellular nitrogen compound metabolic process; nucleobase, nucleoside, nucleotide and nucleic acid metabolic process; nucleobase, nucleoside and nucleotide metabolic process; nucleoside phosphate metabolic process; nucleotide metabolic process; nucleotide catabolic process; deoxyribonucleotide catabolic process

References
PMID 15489334, PMID 18187866, PMID 10810093